trichloromethylthioester of Cu:pyrimidine-2,6-bis(thiocarboxylate) (cpd25095) in ModelSEED biochemistry

formula C8H4Cl5CuNO2S2, charge 0, mass 451.0; SMILES O=C(SC(Cl)(Cl)Cl)C1=CC=CC2C(=O)[S][Cu]([Cl])([Cl])[N]12; InChIKey LSKXIJORCGJLOX-UHFFFAOYSA-L

MetaCyc CPD-8210

Formed in:
- Cu:pyrimidine-2,6-bis(thiocarboxylate) radical + trichloromethyl radical => trichloromethylthioester of Cu:pyrimidine-2,6-bis(thiocarboxylate) (rxn24892)
Consumed in:
- H2O + trichloromethylthioester of Cu:pyrimidine-2,6-bis(thiocarboxylate) <=> 2 H+ + Cl- + trichloromethanethiol + Cu:pyrimidine-2-thiocarboxylate, 6-carboxylate (rxn24893)